Pathway figure: Comparative Pan-Genome Analysis of Oral Veillonella Species
Paper: Comparative Pan-Genome Analysis of Oral Veillonella Species. Izumi Mashima, et al. Microorganisms. 2021 Aug;9(8):1775. PMC8400620, F5
Possible Homo sapiens genes, matched automatically to the figure's text: RBKS, DERA, GALE, GAPDH, PC, ME2, UGP2, SDHB, MCEE
Possible Mus musculus genes, matched automatically to the figure's text: Rbks, Dera, Gale, Gapdh, pk, pc, Me2, Ugp2, Sdhb, Mcee, epi

Caption: Incomplete pathway map integrated five KEGG pathways related to carbohydrate metabolism in oral Veillonella. Five KEGG pathways, 00010 Glycolysis/Gluconeogenesis, 00020 Citrate cycle (TCA cycle), 00051 Fructose and mannose metabolism, 00620 Pyruvate metabolism and 00640 Propanoate metabolism were partially integrated based on the mapping of the core, accessory and unique genes related to carbohydrate metabolism. This pathway is shown with intermediate metabolites and genes that are represented as core genes (green circles), accessory genes (red circles) and unique genes (light blue circles). Question marks in this pathway means the missing enzymes or genes that were not identified in this analysis.
